# CRHR2beta-DRD1 complex

Organism: Homo sapiens
Source: CORUM
Cell line: HEK293 cells
Purification: coimmunoprecipitation
Reference: PMID 31969820

The immunoreactivity for CRF2beta was similar to that of CRF2alpha in the endoplasmic compartment but significantly higher in the Golgi compartment. CRF2-beta (Q13324-2) is a splice variant of CRHR2.

Subunits (2):
- CRHR2 (corticotropin releasing hormone receptor 2): Corticotropin-releasing factor receptor 2
- DRD1 (dopamine receptor D1): D(1A) dopamine receptor

Synonyms: CRF2 beta-D1R receptor complex; releasing factor type 2 beta receptor-dopamine D1 receptor complex
Functions: G protein-coupled receptor signaling pathway; G protein-coupled dopamine receptor signaling pathway; cAMP-mediated signaling; response to corticotropin-releasing hormone
